# TBX2 (T-box transcription factor 2)

Organism: Homo sapiens
Source: TRRUST v2
Content: regulatory links found by sentence-based text mining and checked by hand

Repressed targets (2):
- CDKN2A (cyclin dependent kinase inhibitor 2A): PMID 15300007, 20624445
- CDKN1A (cyclin dependent kinase inhibitor 1A): PMID 20624445
